MNXR201798: reaction in the MetaNetX namespace

Reaction: G[3'-5']pAp[3'] + H(+) = 3',3'-cGAMP + H2O
Mass and charge balanced.
Compounds:
- G[3'-5']pAp[3'] (MNXM1377777; chebi:192497), C20H23N10O14P2, charge -3, SMILES NC1=NC2=C(N=CN2[C@@H]2O[C@H](CO)[C@@H](OP(=O)([O-])OC[C@H]3O[C@@H](N4C=NC5=C(N)N=CN=C54)[C@H](O)[C@@H]3OP(=O)([O-])[O-])[C@H]2O)C(=O)N1
- H(+) (MNXM1; mnx:PROTON), H, charge 1, SMILES [H+]
- 3',3'-cGAMP (MNXM730700; chebi:71501), C20H22N10O13P2, charge -2, SMILES NC1=NC2=C(N=CN2[C@@H]2O[C@@H]3COP(=O)([O-])O[C@H]4[C@@H](O)[C@H](N5C=NC6=C(N)N=CN=C65)O[C@@H]4COP(=O)([O-])O[C@H]3[C@H]2O)C(=O)N1
- H2O (WATER; mnx:WATER), H2O, charge 0, SMILES [H]O[H]

The same reaction in each source database:
- Rhea 72831: 3',3'-cGAMP + H2O = G[3'-5']pAp[3'] + H(+)
